Organism: Homo sapiens

Complexes listed under this subunit:
MIEF1, NDUFAB1, MRPL33, MRPL3, MRPL19, MRPL28, MRPL49, [this subunit], MRPL23, MRPL51, MRPL2, MRPL14, MRPL21, MRPL52, MRPL41, MRPL50, MRPL43, GADD45GIP1, MRPL30, MRPL24, MRPL38, MALSU1, MRPL34, MRPL57, MRPL45, MRPL32, MRPL20, MRPL13, MRPL9, MRPL4, MRPL37, MRPL18, MRPL44, MRPL47, MRPS30, MRPL17, MRPS18A, MRPL22, MRPL16, MRPL39, MRPL35, MRPL15, MRPL27, MRPL42 [PDB; PDB:7qh6]
MIEF1, NDUFAB1, MRPL33, MRPL3, MRPL19, MRPL28, MRPL49, [this subunit], MRPL23, MRPL51, MRPL2, MRPL14, MRPL21, MRPL10, MRPL52, MRPL41, MRPL50, MRPL43, GADD45GIP1, MRPL30, MRPL24, MRPL38, MALSU1, MRPL48, MRPL34, MRPL57, MRPL45, MRPL32, MRPL20, MRPL13, MRPL9, MRPL4, MRPL37, MRPL18, MRPL44, MRPL47, MRPS30, MRPL17, MRPS18A, MRPL22, MRPL16, MRPL39, MRPL35, MRPL15, MRPL36, MRPL27, MRPL42 [PDB; PDB:7qh7]
MRPL33, MRPL3, MRPL19, MRPL28, MRPL49, [this subunit], MRPL23, MRPL51, MRPL2, MRPL14, MRPL21, MRPL10, MRPL52, MRPL41, MRPL50, MRPL43, GADD45GIP1, MRPL30, MRPL24, MRPL38, MRPL53, MRPL48, MRPL34, MRPL57, MRPL45, MRPL32, MRPL20, MRPL13, MRPL9, MRPL4, MRPL37, MRPL18, MRPL46, MRPL44, MRPL47, MRPS30, MRPL40, MRPL17, MRPS18A, MRPL22, MRPL16, MRPL39, MRPL35, MRPL15, MRPL36, MRPL27, MRPL11, MRPL42 [PDB; PDB:3j7y]
GTPBP10, MIEF1, NDUFAB1, MRPL3, MRPL19, MRPL28, MRPL49, [this subunit], MRPL23, MRPL51, MRPL2, MRPL54, MRPL14, MRPL21, MRPL10, MRPL52, MRPL41, MRPL50, MRPL43, GADD45GIP1, MRPL30, MRPL24, MRPL38, MALSU1, MRPL53, MRPL34, MRPL57, MRPL45, MRPL32, MRPL20, MRPL13, MRPL9, MRPL4, MRPL37, MRPL18, MRPL44, MRM3 x2, MRPL47, MRPS30, MRPL17, DDX28, MRPS18A, MRPL22, MRPL16, MRPL39, MRPL15, MRPL27, MRPL11, MRPL42 [PDB; PDB:7oi6]
A8K7J6, A8K9D2, E7ESL0, MRPL33, MRPL3, MRPL19, MRPL28, MRPL49, [this subunit], MRPL23, MRPL51, MRPL2, MRPL54, MRPL14, MRPL21, MRPL55, MRPL10, MRPL41, MRPL50, MRPL43, GADD45GIP1, MRPL30, MRPL24, MRPL38, MRPL53, MRPL48, MRPL34, MRPL57, MRPL45, MRPL32, MRPL20, MRPL13, MRPL9, MRPL4, MRPL37, MRPL46, MRPL44, MRPL47, MRPS30, MRPL40, MRPL17, MRPS18A, MRPL16, MRPL39, MRPL35, MRPL15, MRPL36, MRPL27, MRPL11, MRPL42 [PDB; PDB:6i9r]
MRPL33, MRPL3, MRPL19, MRPL28, MRPL49, [this subunit], MRPL23, MRPL51, MRPL2, MRPL54, MRPL14, MRPL21, MRPL55, MRPL10, MRPL52, MRPL41, MRPL50, MRPL43, GADD45GIP1, MRPL30, MRPL24, MRPL38, MRPL53, MRPL48, MRPL34, MRPL57, MRPL45, MRPL32, MRPL20, MRPL13, MRPL9, MRPL4, MRPL37, MRPL18, MRPL46, MRPL44, MRPL47, MRPS30, MRPL40, MRPL17, MRPS18A, MRPL22, MRPL16, MRPL39, MRPL35, MRPL15, MRPL27, MRPL11, MRPL42 [PDB; PDB:7oib, PDB:7oia]
MRPL33, MRPL3, MRPL19, MRPL28, MRPL49, [this subunit], MRPL23, MRPL51, MRPL2, MRPL54, MRPL14, MRPL21, MRPL55, MRPL10, MRPL52, MRPL41, MRPL50, MRPL43, GADD45GIP1, MRPL30, MRPL24, MRPL38, MRPL53, MRPL48, MRPL34, MRPL57, MRPL45, MRPL32, MRPL20, MRPL13, MRPL9, MRPL4, MRPL37, MRPL18, MRPL46, MRPL44, MRPL47, MRPS30, MRPL40, MRPL17, MRPS18A, MRPL22, MRPL16, MRPL39, MRPL35, MRPL15, MRPL36, MRPL27, MRPL11, MRPL42 [PDB; PDB:8xt1, PDB:8xt3]
MRPL33, MRPL3, MRPL19, MRPL12 x3, MRPL28, MRPL49, [this subunit], MRPL23, MRPL51, MRPL2, MRPL54, MRPL14, MRPL21, MRPL55, MRPL10, MRPL52, MRPL41, MRPL50, MRPL43, GADD45GIP1, MRPL30, MRPL24, MRPL38, MRPL53, MRPL48, MRPL34, MRPL57, MRPL45, MRPL32, MRPL20, MRPL13, MRPL9, MRPL4, MRPL37, MRPL18, MRPL46, MRPL44, MRPL47, MRPS30, MRPL40, MRPL17, MRPS18A, MRPL22, MRPL16, MRPL39, MRPL35, MRPL15, MRPL36, MRPL27, MRPL11, MRPL42 [PDB; PDB:9cn3]
GTPBP6, MRPL33, MRPL3, MRPL19, MRPL28, MRPL49, [this subunit], MRPL23, MRPL51, MRPL2, MRPL54, MRPL14, MRPL21, MRPL55, MRPL10, MRPL52, MRPL41, MRPL50, MRPL43, GADD45GIP1, MRPL30, MRPL24, MRPL38, MRPL53, MRPL48, MRPL34, MRPL57, MRPL45, MRPL32, MRPL20, MRPL13, MRPL9, MRPL4, MRPL37, MRPL18, MRPL46, MRPL44, MRPL47, MRPS30, MRPL40, MRPL17, MRPS18A, MRPL22, MRPL16, MRPL39, MRPL35, MRPL15, MRPL36, MRPL27, MRPL11, MRPL42 [PDB; PDB:7of4, PDB:7of6]
A8K7J6, A8K9D2, E7ESL0, MRPL33, MRPL3, MRPL19, MRPL12 x3, MRPL28, MRPL49, [this subunit], MRPL23, MRPL51, MRPL2, MRPL54, MRPL14, MRPL21, MRPL55, MRPL10, MRPL41, MRPL50, MRPL43, GADD45GIP1, MRPL30, GFM2, MRPL24, MRPL38, MRRF, MRPL53, MRPL48, MRPL34, MRPL57, MRPL45, MRPL32, MRPL20, MRPL13, MRPL9, MRPL4, MRPL37, MRPL46, MRPL44, MRPL47, MRPS30, MRPL40, MRPL17, MRPS18A, MRPL16, MRPL39, MRPL35, MRPL15, MRPL36, MRPL27, MRPL11, MRPL42 [PDB; PDB:7l20]
A8K7J6, MIEF1, NDUFAB1, MRPL33, MRPL3, MRPL19, MRPL28, MRPL49, [this subunit], MRPL23, MRPL51, MRPL2, MRPL54, MRPL14, MRPL21, MRPL55, MRPL10, MRPL41, MRPL50, MRPL43, GADD45GIP1, MRPL30, MRPL24, MRPL38, MALSU1, MRPL53, MRPL48, MRPL34, MRPL57, MRPL45, MRPL32, MRPL20, MRPL13, MRPL9, MRPL4, MRPL37, MRPL18, MRPL46, MRPL44, MRPL47, MRPS30, MRPL40, MRPL17, MRPS18A, MRPL22, MRPL16, MRPL39, MRPL35, MRPL15, MRPL36, MRPL27, MRPL11, MRPL42 [PDB; PDB:8k2b]
MRPL33, MTRF1, MRPL3, MRPL19, MRPL12 x6, MRPL28, MRPL49, [this subunit], MRPL23, MRPL51, MRPL2, MRPL54, MRPL14, MRPL21, MRPL55, MRPL10, MRPL52, MRPL41, MRPL50, MRPL43, GADD45GIP1, MRPL30, MRPL24, MRPL38, MRPL53, MRPL48, MRPL34, MRPL57, MRPL45, MRPL32, MRPL20, MRPL13, MRPL9, MRPL4, MRPL1, MRPL37, MRPL18, MRPL46, MRPL44, MRPL47, MRPS30, MRPL40, MRPL17, MRPS18A, MRPL22, MRPL16, MRPL39, MRPL35, MRPL15, MRPL36, MRPL27, MRPL11, MRPL42 [PDB; PDB:8oit]
MIEF1, NDUFAB1, MRPL33, MRPL3, MRPL19, MRPL12 x6, MRPL28, MRPL49, [this subunit], MRPL23, MRPL51, MRPL2, MRPL54, MRPL14, MRPL21, MRPL55, MRPL10, MRPL52, MRPL41, MRPL50, MRPL43, GADD45GIP1, MRPL30, MRPL24, MRPL38, MALSU1, MRPL53, MRPL48, MRPL34, MRPL57, MRPL45, MRPL32, MRPL20, MRPL13, MRPL9, MRPL4, MRPL37, MRPL18, MRPL46, MRPL44, MRPL47, MRPS30, MRPL40, MRPL17, MRPS18A, MRPL22, MRPL16, MRPL39, MRPL35, MRPL15, MRPL27, MRPL11, MRPL42 [PDB; PDB:7po4]
A8K7J6, A8K9D2, E7ESL0, MIEF1, NDUFAB1, MRPL33, MRPL3, MRPL19, MRPL28, MRPL49, [this subunit], MRPL23, MRPL51, MRPL2, MRPL54, MRPL14, MRPL21, MRPL55, MRPL10, MRPL41, MRPL50, MRPL43, GADD45GIP1, MRPL30, MRPL24, MRPL38, MALSU1, MRPL53, MRPL48, MRPL34, MRPL57, MRPL45, MRPL32, MRPL20, MRPL13, MRPL9, MRPL4, MRPL37, MRPL46, MTRFR, MRPL44, MRPL47, MRPS30, MRPL40, MRPL17, MRPS18A, MRPL16, MRPL39, MRPL35, MRPL15, MRPL27, MTRES1, MRPL11, MRPL42 [PDB; PDB:7a5h]
MIEF1, NDUFAB1, GTPBP6, MRPL33, MRPL3, MRPL19, MRPL28, MRPL49, [this subunit], MRPL23, MRPL51, MRPL2, MRPL54, MRPL14, MRPL21, MRPL55, MRPL10, MRPL52, MRPL41, MRPL50, MRPL43, GADD45GIP1, MRPL30, MRPL24, MRPL38, MALSU1, MRPL53, MRPL48, MRPL34, MRPL57, MRPL45, MRPL32, MRPL20, MRPL13, MRPL9, MRPL4, MRPL37, MRPL18, MRPL46, MRPL44, MRPL47, MRPS30, MRPL40, MRPL17, MRPS18A, MRPL22, MRPL16, MRPL39, MRPL35, MRPL15, MRPL36, MRPL27, MRPL11, MRPL42 [PDB; PDB:7of2]
MIEF1, NDUFAB1, MRPL33, MRPL3, MRPL19, MRPL28, MRPL49, [this subunit], MRPL23, MRPL51, MRPL2, MRPL14, MRPL21, MTERF4, MRPL55, MRPL10, MRPL52, MRPL41, MRPL50, MRPL43, GADD45GIP1, MRPL30, MRPL24, NSUN4, MRPL38, MALSU1, MRPL53, MRPL48, MRPL34, MRPL57, MRPL45, MRPL32, MRPL20, MRPL13, MRPL9, MRPL4, MRPL37, MRPL18, MRPL46, MRPL44, MRPL47, MRPS30, MRPL40, MRPL17, MRPS18A, MRPL22, MRPL16, MRPL39, MRPL35, MRPL15, MRPL36, MRPL27, MRPL11, MRPL42 [PDB; PDB:7of0, PDB:7of3]
MIEF1, NDUFAB1, MRPL33, MRPL3, MRPL19, MRPL28, MRPL49, [this subunit], MRPL23, MRPL51, MRPL2, MRPL54, MRPL14, MRPL21, MRPL55, MRPL10, MRPL52, MRPL41, MRPL50, MRPL43, GADD45GIP1, MRPL30, MRPL24, MRPL38, MALSU1, MRPL53, MRPL48, MRPL34, MRPL57, MRPL45, MRPL32, MRPL20, MRPL13, MRPL9, MRPL4, MRPL37, MRPL18, MRPL46, MRPL44, MRPL47, MRPS30, MRPL40, MRPL17, MRPS18A, MRPL22, MRPL16, MRPL39, MRPL35, MRPL15, MRPL36, MRPL27, MRPL11, MRPL42 [PDB; PDB:7oid, PDB:7oie, PDB:5ool]
MIEF1, NDUFAB1, MRPL33, MRPL3, MRPL19, MRPL28, MRPL49, [this subunit], MRPL23, MRPL51, MRPL2, MRPL54, MRPL14, MRPL21, MTERF4, MRPL55, MRPL10, MRPL52, MRPL41, MRPL50, MRPL43, GADD45GIP1, MRPL30, MRPL24, NSUN4, MRPL38, MALSU1, MRPL53, MRPL48, MRPL34, MRPL57, MRPL45, MRPL32, MRPL20, MRPL13, MRPL9, MRPL4, MRPL37, MRPL18, MRPL46, MRPL44, MRPL47, MRPS30, MRPL40, MRPL17, MRPS18A, MRPL22, MRPL16, MRPL39, MRPL35, MRPL15, MRPL36, MRPL27, MRM2, MRPL11, MRPL42 [PDB; PDB:7ods]
MIEF1, NDUFAB1, MRPL33, MRPL3, MRPL19, MRPL28, MRPL49, [this subunit], MRPL23, MRPL51, MRPL2, MRPL54, MRPL14, MRPL21, MTERF4, MRPL55, MRPL10, MRPL52, MRPL41, MRPL50, MRPL43, GADD45GIP1, MRPL30, MRPL24, NSUN4, MRPL38, MALSU1, MRPL53, MRPL48, MRPL34, MRPL57, MRPL45, MRPL32, MRPL20, MRPL13, MRPL9, MRPL4, MRPL37, MRPL18, MRPL46, MTG2, MRPL44, MRPL47, MRPS30, MRPL40, MRPL17, MRPS18A, MRPL22, MRPL16, MRPL39, MRPL35, MRPL15, MRPL36, MRPL27, MRPL11, MRPL42 [PDB; PDB:7odt]
GTPBP10, MIEF1, NDUFAB1, MRPL33, MRPL3, MRPL19, MRPL28, MRPL49, [this subunit], MRPL23, MRPL51, MRPL2, MRPL54, MRPL14, MRPL21, MTERF4, MRPL55, MRPL10, MRPL52, MRPL41, MRPL50, MRPL43, GADD45GIP1, MRPL30, MRPL24, NSUN4, MRPL38, MALSU1, MRPL53, MRPL48, MRPL34, MRPL57, MRPL45, MTG1, MRPL32, MRPL20, MRPL13, MRPL9, MRPL4, MRPL37, MRPL18, MRPL46, MRPL44, MRPL47, MRPS30, MRPL40, MRPL17, MRPS18A, MRPL22, MRPL16, MRPL39, MRPL35, MRPL15, MRPL27, MRPL11, MRPL42 [PDB; PDB:8pk0]
MIEF1, NDUFAB1, MRPL33, MRPL3, MRPL19, MRPL28, MRPL49, [this subunit], MRPL23, MRPL51, MRPL2, MRPL14, MRPL21, MTERF4, MRPL55, MRPL10, MRPL52, MRPL41, MRPL50, MRPL43, GADD45GIP1, MRPL30, MRPL24, NSUN4, MRPL38, MALSU1, MRPL53, MRPL48, MRPL34, MRPL57, MRPL45, MRPL32, MRPL20, MRPL13, MRPL9, MRPL4, MRPL37, MRPL18, MRPL46, MTG2, MRPL44, MRPL47, MRPS30, MRPL40, MRPL17, MRPS18A, MRPL22, MRPL16, MRPL39, MRPL35, MRPL15, MRPL36, MRPL27, MRPL11, MRPL42 [PDB; PDB:7of5, PDB:7of7]
MIEF1, NDUFAB1, MRPL33, MRPL3, MRPL19, MRPL28, MRPL49, [this subunit], MRPL23, MRPL51, MRPL2, MRPL54, MRPL14, MRPL21, MTERF4, MRPL55, MRPL10, MRPL52, MRPL41, MRPL50, MRPL43, GADD45GIP1, MRPL30, MRPL24, NSUN4, MRPL38, MALSU1, MRPL53, MRPL48, MRPL34, MRPL57, MRPL45, MRPL32, MRPL20, MRPL13, MRPL9, MRPL4, MRPL37, MRPL18, MRPL46, MRPL44, MRPL47, MRPS30, MRPL40, MRPL17, MRPS18A, MRPL22, MRPL16, MRPL39, MRPL35, MRPL15, MRPL36, MRPL27, MRPL11, MRPL42 [PDB; PDB:7oic, PDB:7odr]
MIEF1, NDUFAB1, MRPL33, MRPL3, MRPL19, MRPL28, MRPL49, [this subunit], MRPL23, MRPL51, MRPL2, MRPL54, MRPL14, MRPL21, MRPL55, MRPL10, MRPL52, MRPL41, MRPL50, MRPL43, GADD45GIP1, MRPL30, MRPL24, MRPL38, MALSU1, MRPL53, MRPL48, MRPL34, MRPL57, MRPL45, MRPL32, MRPL20, MRPL13, MRPL9, MRPL4, MRPL37, MRPL18, MRPL46, MRPL44, MRPL47, MRPS30, MRPL40, MRPL17, MRPS18A, MRPL22, MRPL16, MRPL39, MRPL35, MRPL15, MRPL27, MRPL11, MRPL42 [PDB; PDB:8qu5, PDB:7oi8, PDB:7oi7, PDB:7oi9, PDB:5oom]
MIEF1, NDUFAB1, MRPL33, MRPL3, MRPL19, MRPL28, MRPL49, [this subunit], MRPL23, MRPL51, MRPL2, MRPL54, MRPL14, MRPL21, MTERF4, MRPL55, MRPL10, MRPL52, MRPL41, MRPL50, MRPL43, GADD45GIP1, MRPL30, MRPL24, NSUN4, MRPL38, MALSU1, MRPL53, MRPL48, MRPL34, MRPL57, MRPL45, MTG1, MRPL32, MRPL20, MRPL13, MRPL9 x2, MRPL4, MRPL37, MRPL18, MRPL46, MRPL44, MRPL47, MRPS30, MRPL40, MRPL17, MRPS18A, MRPL22, MRPL16, MRPL39, MRPL35, MRPL15, MRPL36, MRPL27, MRPL11, MRPL42 [PDB; PDB:7pd3, PDB:8qsj]
A8K9D2, E7ESL0, MIEF1, NDUFAB1, MRPL33, MRPL3, MRPL19, MRPL12 x6, MRPL28, MRPL49, [this subunit], MRPL23, MRPL51, MRPL2, MRPL54, MRPL14, MRPL21, MTERF4, MRPL55, MRPL10, MRPL52, MRPL41, MRPL50, MRPL43, GADD45GIP1, MRPL30, MRPL24, NSUN4, MRPL38, MALSU1, MRPL53, MRPL48, MRPL34, MRPL57, MRPL45, MTG1, MRPL32, MRPL20, MRPL13, MRPL9, MRPL4, MRPL37, MRPL46, MRPL44, MRPL47, MRPS30, MRPL40, MRPL17, MRPS18A, MRPL16, MRPL39, MRPL35, MRPL15, MRPL36, MRPL27, MRM2, MRPL11, MRPL42 [PDB; PDB:7o9m]
A8K9D2, E7ESL0, MIEF1, NDUFAB1, MRPL33, MRPL3, MRPL19, TUFM, MRPL12 x7, MRPL28, MRPL49, [this subunit], MRPL23, MRPL51, MRPL2, MRPL54, MRPL14, MRPL21, MTERF4, MRPL55, MRPL10, MRPL52, MRPL41, MRPL50, MRPL43, GADD45GIP1, MRPL30, MRPL24, NSUN4, MRPL38, MALSU1, MRPL53, MRPL48, MRPL34, MRPL57, MRPL45, MTG1, MRPL32, MRPL20, MRPL13, MRPL9, MRPL4, MRPL37, MRPL46, MTG2, MRPL44, MRPL47, MRPS30, MRPL40, MRPL17, MRPS18A, MRPL16, MRPL39, MRPL35, MRPL15, MRPL36, MRPL27, MRM2, MRPL11, MRPL42 [PDB; PDB:7o9k]
39S mitochondrial large ribosomal subunit: MRPL33, MRPL3, MRPL19, MRPL12, MRPL28, MRPL49, [this subunit], MRPL23, MRPL51, MRPL2, MRPL54, MRPL14, MRPL21, MRPL55, MRPL10, MRPL52, MRPL41, MRPL50, MRPL43, GADD45GIP1, MRPL30, MRPL24, MRPL38, MRPL53, MRPL48, MRPL34, MRPL57, MRPL45, MRPL32, MRPL20, MRPL13, MRPL9, MRPL4, MRPL1, MRPL37, MRPL18, MRPL46, MRPL44, MRPL47, MRPS30, MRPL40, MRPL17, MRPS18A, MRPL22, MRPL16, MRPL39, MRPL35, MRPL15, MRPL36, MRPL27, MRPL11, MRPL42 [ComplexPortal, SIGNOR; PMID 27023846, 25838379, 14755292, 26789594; PDB:3j7y]
A8K7J6, A8K9D2, E7ESL0, MRPS12, MRPS14, MRPL33, MRPL3, MRPL19, DAP3, MRPS22, MRPS25, MRPS10, MRPS35, MRPS5, MRPS11, MRPS15, MRPS21, MRPS34, MRPS6, MRPS9, MRPL49, [this subunit], MRPL23, MRPL51, MRPL2, MRPL54, MRPL14, MRPL21, MRPL55, MRPL10, MRPL41, MRPL50, MRPL43, GADD45GIP1, MRPL30, MRPS27, MRPS31, MRPL24, CHCHD1, MRPL38, MRPS24, MRPL53, PTCD3, MRPL48, MRPL34, MRPL57, MRPL45, MRPL32, MRPL20, MRPL13, MRPL9, MRPL4, MRPS26, MRPL37, MRPL46, MRPL44, MRPL47, MRPS30, MRPL40, MRPL17, MRPS18A, AURKAIP1, MRPL16, MRPL39, MRPL35, MRPL15, MRPL36, MRPL27, MRPS33, MRPS28, MRPS17, MRPS7, MRPS2, MRPL11, MRPS16, MRPS18C, MRPS23, MRPS18B, MRPL42 [PDB; PDB:3j9m]
MRPS12, MRPS14, MRPL33, MRPL3, MRPL19, DAP3, MRPS22, MRPS25, MRPS10, MRPS35, MRPS5, MRPS11, MRPS15, MRPS21, MRPS34, MRPS6, MRPS9, MRPL28, MRPL49, [this subunit], MRPL23, MRPL51, MRPL2, MRPL54, MRPL14, MRPL21, MRPL55, MRPL52, MRPL41, MRPL50, MRPL43, GADD45GIP1, MRPL30, MRPS27, MRPS31, MRPL24, CHCHD1, MRPL38, MRPS24, MRPL53, PTCD3, MRPL48, MRPL34, MRPL57, MRPL45, MRPL32, MRPL20, MRPL13, MRPL9, MRPL4, MRPL1, MRPS26, MRPL37, MRPL18, MRPL46, MRPL44, MRPL47, MRPS30, MRPL40, MRPL17, MRPS18A, AURKAIP1, MRPL22, MRPL16, MRPL39, MRPL35, MRPL15, MRPL36, MRPL27, MRPS33, MRPS28, MRPS17, MRPS7, MRPS2, MRPL11, MRPS16, MRPS18C, MRPS23, MRPS18B, MRPL42 [PDB; PDB:8rri]
C9JJ19, MRPS12, MRPS14, MRPL33, MRPL3, MRPL19, DAP3, MRPS22, MRPS25, MRPS10, MRPS35, MRPS5, MRPS11, MRPS15, MRPS21, MRPS6, MRPS9, MRPL28, MRPL49, [this subunit], MRPL23, MRPL51, MRPL2, MRPL54, MRPL14, MRPL21, MRPL55, MRPL10, MRPL52, MRPL41, MRPL50, MRPL43, GADD45GIP1, MRPL30, MRPS27, MRPS31, MRPL24, CHCHD1, MRPL38, MRPS24, MRPL53, PTCD3, MRPL48, MRPL34, MRPL57, MRPL45, MRPL32, MRPL20, MRPL13, MRPL9, MRPL4, MRPS26, MRPL37, MRPL18, MRPL46, MRPL44, MRPL47, MRPS30, MRPL40, MRPL17, MRPS18A, AURKAIP1, MRPL22, MRPL16, MRPL39, MRPL35, MRPL15, MRPL36, MRPL27, MRPS33, MRPS28, MRPS17, MRPS7, MRPS2, MRPL11, MRPS16, MRPS18C, MRPS23, MRPS18B, MRPL42 [PDB; PDB:6nu3]
A8K7J6, A8K9D2, E7ESL0, MRPS12, MRPS14, MRPL33, MRPL3, MRPL19, DAP3, MRPS22, MRPS25, MRPS10, MRPS35, MRPS5, MRPS11, MRPS15, MRPS21, MRPS34, MRPS6, MRPS9, MRPL28, MRPL49, [this subunit], MRPL23, MRPL51, MRPL2, MRPL54, MRPL14, MRPL21, MRPL55, MRPL10, MRPL41, MRPL50, MRPL43, GADD45GIP1, MRPL30, MRPS27, MRPS31, MRPL24, CHCHD1, MRPL38, MRPS24, MRPL53, PTCD3, MRPL48, MRPL34, MRPL57, MRPL45, MRPL32, MRPL20, MRPL13, MRPL9, MRPL4, MRPS26, MRPL37, MRPL46, MRPL44, MRPL47, MRPS30, MRPL40, MRPL17, MRPS18A, AURKAIP1, MRPL16, MRPL39, MRPL35, MRPL15, MRPL36, MRPL27, MRPS33, MRPS28, MRPS17, MRPS7, MRPS2, MRPL11, MRPS16, MRPS18C, MRPS23, MRPS18B, MRPL42 [PDB; PDB:7a5i]
A8K7J6, MRPS12, MRPS14, MRPL33, MRPL3, MRPL19, DAP3, MRPS22, MRPS25, MRPS10, MRPS35, MRPS5, MRPS11, MRPS15, MRPS21, MRPS34, MRPS6, MRPS9, MRPL28, MRPL49, [this subunit], MRPL23, MRPL51, MRPL2, MRPL54, MRPL14, MRPL21, MRPL55, MRPL10, MRPL41, MRPL50, MRPL43, GADD45GIP1, MRPL30, MRPS27, MRPS31, MRPL24, CHCHD1, MRPL38, MRPS24, MRPL53, PTCD3, MRPL48, MRPL34, MRPL57, MRPL45, MRPL32, MRPL20, MRPL13, MRPL9, MRPL4, MRPS26, MRPL37, MRPL18, MRPL46, MRPL44, MRPL47, MRPS30, MRPL40, MRPL17, MRPS18A, AURKAIP1, MRPL22, MRPL16, MRPL39, MRPL35, MRPL15, MRPL36, MRPL27, MRPS33, MRPS28, MRPS17, MRPS7, MRPS2, MRPL11, MRPS16, MRPS18C, MRPS23, MRPS18B, MRPL42 [PDB; PDB:8k2a]
MRPS12, MRPS14, MRPL33, MRPL3, MRPL19, DAP3, MRPS22, MRPS25, MRPS10, MRPS35, MRPS5, MRPS11, MRPS15, MRPS21, MRPS34, MRPS6, MRPS9, MRPL28, MRPL49, [this subunit], MRPL23, MRPL51, MRPL2, MRPL54, MRPL14, MRPL21, MRPL55, MRPL10, MRPL52, MRPL41, MRPL50, MRPL43, GADD45GIP1, MRPL30, MRPS27, MRPS31, MRPL24, CHCHD1, MRPL38, MRRF, MRPS24, MRPL53, PTCD3, MRPL48, MRPL34, MRPL57, MRPL45, MRPL32, MRPL20, MRPL13, MRPL9, MRPL4, MRPS26, MRPL37, MRPL18, MRPL46, MRPL44, MRPL47, MRPS30, MRPL40, MRPL17, MRPS18A, AURKAIP1, MRPL22, MRPL16, MRPL39, MRPL35, MRPL15, MRPL36, MRPL27, MRPS33, MRPS28, MRPS17, MRPS7, MRPS2, MRPL11, MRPS16, MRPS18C, MRPS23, MRPS18B, MRPL42 [PDB; PDB:6nu2]
MRPS12, MRPS14, MRPL33, MRPL3, MRPL19, DAP3, MRPS22, MRPS25, MRPS10, MRPS35, MRPS5, MRPS11, MRPS15, MRPS21, MRPS34, MRPS6, MRPS9, MRPL28, MRPL49, [this subunit], MRPL23, MRPL51, MRPL2, MRPL54, MRPL14, MRPL21, MRPL55, MRPL10, MRPL52, MRPL41, MRPL50, MRPL43, GADD45GIP1, MRPL30, MRPS27, MRPS31, MRPL24, CHCHD1, MRPL38, MRPS24, MRPL53, PTCD3, MRPL48, MRPL34, MRPL57, MRPL45, MRPL32, MRPL20, MRPL13, MRPL9, MRPL4, MRPS26, MRPL37, MRPL18, MRPL46, MRPL44, MRPL47, MRPS30, MRPL40, MRPL17, MRPS18A, AURKAIP1, MRPL22, MRPL16, MRPL39, MRPL35, MRPL15, MRPL36, MRPL27, MRPS33, MRPS28, MRPS17, MRPS7, MRPS2, MRPL11, MRPS16, MRPS18C, MRPS23, MRPS18B, MRPL42 [PDB; PDB:8xt0, PDB:8xt2]
MRPS12, MRPS14, MRPL33, MRPL3, MRPL19, DAP3, MRPL12 x6, MRPS22, MRPS25, MRPS10, MRPS35, MRPS5, MRPS11, MRPS15, MRPS21, MRPS34, MRPS6, MRPS9, MRPL28, MRPL49, [this subunit], OXA1L, MRPL23, MRPL51, MRPL2, MRPL54, MRPL14, MRPL21, MRPL55, MRPL10, MRPL52, MRPL41, MRPL50, MRPL43, GADD45GIP1, MRPL30, MRPS27, MRPS31, MRPL24, CHCHD1, MRPL38, MRPS24, MRPL53, PTCD3, MRPL48, MRPL34, MRPL57, MRPL45, MRPL32, MRPL20, MRPL13, MRPL9, MRPL4, MRPS26, MRPL37, MRPL18, MRPL46, MRPL44, MRPL47, MRPS30, MRPL40, MRPL17, MRPS18A, AURKAIP1, MRPL22, MRPL16, MRPL39, MRPL35, MRPL15, MRPL36, MRPL27, MRPS33, MRPS28, MRPS17, MRPS7, MRPS2, MRPL11, MRPS16, MRPS18C, MRPS23, MRPS18B, MRPL42 [PDB; PDB:6zm5]
A8K7J6, A8K9D2, E7ESL0, MRPS12, MRPS14, MRPL33, MRPL3, MRPL19, DAP3, MRPS22, MRPS25, MRPS10, MRPS35, MRPS5, MRPS11, MRPS15, MRPS21, MRPS34, MRPS6, MRPS9, MRPL28, MRPL49, [this subunit], OXA1L, MRPL23, MRPL51, MRPL2, MRPL54, MRPL14, MRPL21, MRPL55, MRPL10, MRPL41, MRPL50, MRPL43, GADD45GIP1, MRPL30, MRPS27, MRPS31, MRPL24, CHCHD1, MRPL38, MRPS24, MRPL53, PTCD3, MRPL48, GFM1, MRPL34, MRPL57, MRPL45, MRPL32, MRPL20, MRPL13, MRPL9 x2, MRPL4, MRPL1, MRPS26, MRPL37, MRPL46, MRPL44, MRPL47, MRPS30, MRPL40, MRPL17, MRPS18A, AURKAIP1, MRPL16, MRPL39, MRPL35, MRPL15, MRPL36, MRPL27, MRPS33, MRPS28, MRPS17, MRPS7, MRPS2, MRPL11, MRPS16, MRPS18C, MRPS23, MRPS18B, MRPL42 [PDB; PDB:7a5k]
MRPS12, MRPS14, MRPL33, MTRF1, MRPL3, MRPL19, DAP3, MRPL12 x6, MRPS22, MRPS25, MRPS10, MRPS35, MRPS5, MRPS11, MRPS15, MRPS21, MRPS34, MRPS6, MRPS9, MRPL28, MRPL49, [this subunit], MRPL23, MRPL51, MRPL2, MRPL54, MRPL14, MRPL21, MRPL55, MRPL10, MRPL52, MRPL41, MRPL50, MRPL43, GADD45GIP1, MRPL30, MRPS27, MRPS31, MRPL24, CHCHD1, MRPL38, MRPS24, MRPL53, PTCD3, MRPL48, MRPL34, MRPL57, MRPL45, MRPL32, MRPL20, MRPL13, MRPL9, MRPL4, MRPL1, MRPS26, MRPL37, MRPL18, MRPL46, MRPL44, MRPL47, MRPS30, MRPL40, MRPL17, MRPS18A, AURKAIP1, MRPL22, MRPL16, MRPL39, MRPL35, MRPL15, MRPL36, MRPL27, MRPS33, MRPS28, MRPS17, MRPS7, MRPS2, MRPL11, MRPS16, MRPS18C, MRPS23, MRPS18B, MRPL42 [PDB; PDB:8oir]
A8K7J6, A8K9D2, E7ESL0, MRPS12, MRPS14, MRPL33, MRPL3, MRPL19, DAP3, MRPL12 x3, MRPS22, MRPS25, MRPS10, MRPS35, MRPS5, MRPS11, MRPS15, MRPS21, MRPS34, MRPS6, MRPS9, MRPL28, MRPL49, [this subunit], MRPL23, MRPL51, MRPL2, MRPL54, MRPL14, MRPL21, MRPL55, MRPL10, MRPL41, MRPL50, MRPL43, GADD45GIP1, MRPL30, MRPS27, MRPS31, MRPL24, CHCHD1, MRPL38, MRPS24, MRPL53, PTCD3, MRPL48, GFM1, MRPL34, MRPL57, MRPL45, MRPL32, MRPL20, MRPL13, MRPL9, MRPL4, MRPS26, MRPL37, MRPL46, MRPL44, MRPL47, MRPS30, MRPL40, MRPL17, MRPS18A, AURKAIP1, MRPL16, MRPL39, MRPL35, MRPL15, MRPL36, MRPL27, MRPS33, MRPS28, MRPS17, MRPS7, MRPS2, MRPL11, MRPS16, MRPS18C, MRPS23, MRPS18B, MRPL42 [PDB; PDB:6vlz, PDB:6vmi]
A8K7J6, A8K9D2, E7ESL0, MRPS12, MRPS14, MRPL33, MRPL3, MRPL19, DAP3, MRPL12 x6, MRPS22, MRPS25, MRPS10, MRPS35, MRPS5, MRPS11, MRPS15, MRPS21, MRPS34, MRPS6, MRPS9, MRPL28, MRPL49, [this subunit], MRPL23, MRPL51, MRPL2, MRPL54, MRPL14, MRPL21, MRPL55, MRPL10, MRPL41, MRPL50, MRPL43, GADD45GIP1, MRPL30, MRPS27, MRPS31, MRPL24, CHCHD1, MRPL38, MRRF, MRPS24, MRPL53, PTCD3, MRPL48, MRPL34, MRPL57, MRPL45, MRPL32, MRPL20, MRPL13, MRPL9, MRPL4, MRPS26, MRPL37, MRPL46, MRPL44, MRPL47, MRPS30, MRPL40, MRPL17, MRPS18A, AURKAIP1, MRPL16, MRPL39, MRPL35, MRPL15, MRPL36, MRPL27, MRPS33, MRPS28, MRPS17, MRPS7, MRPS2, MRPL11, MRPS16, MRPS18C, MRPS23, MRPS18B, MRPL42 [PDB; PDB:6zs9, PDB:7l08]
MRPS12, MRPS14, MRPL33, MRPL3, LRPPRC, MRPL19, DAP3, MRPL12 x6, MRPS22, MRPS25, MRPS10, MRPS35, MRPS5, MRPS11, MRPS15, MRPS21, MRPS34, MRPS6, MRPS9, MRPL28, MRPL49, [this subunit], MRPL23, MRPL51, MRPL2, MRPL54, MRPL14, MRPL21, MRPL55, MRPL10, MRPL52, MRPL41, MRPL50, MRPL43, GADD45GIP1, MRPL30, MRPS27, MRPS31, MRPL24, CHCHD1, MRPL38, MRPS24, MRPL53, PTCD3, MRPL48, MRPL34, MRPL57, MRPL45, MRPL32, MRPL20, MRPL13, MRPL9, MRPL4, MRPL1, MRPS26, MRPL37, SLIRP, MRPL18, MRPL46, MRPL44, MRPL47, MRPS30, MRPL40, MRPL17, MRPS18A, AURKAIP1, MRPL22, MRPL16, MRPL39, MRPL35, MRPL15, MRPL36, MRPL27, MRPS33, MRPS28, MRPS17, MRPS7, MRPS2, MRPL11, MRPS16, MRPS18C, MRPS23, MRPS18B, MRPL42 [PDB; PDB:8any]
MRPS12, MRPS14, MRPL33, MRPL3, MRPL19, DAP3, MRPL12 x6, MRPS22, MRPS25, MRPS10, MRPS35, MRPS5, MRPS11, MRPS15, MRPS21, MRPS34, MRPS6, MRPS9, MRPL28, MRPL49, [this subunit], MRPL23, MRPL51, MRPL2, MRPL54, MRPL14, MRPL21, MRPL55, MRPL10, MRPL52, MRPL41, MRPL50, MRPL43, GADD45GIP1, MRPL30, MRPS27, MRPS31, MRPL24, CHCHD1, MRPL38, MRPS24, MRPL53, PTCD3, MRPL48, MRPL34, MRPL57, MRPL45, MRPL32, MRPL20, MRPL13, MRPL9, MRPL4, MRPS26, MRPL37, MRPL18, MRPL46, MRPL44, MRPL47, MRPS30, MRPL40, MRPL17, MRPS18A, AURKAIP1, MRPL22, MRPL16, MRPL39, MRPL35, MRPL15, MRPL36, MRPL27, MRPS33, MRPS28, MRPS17, MRPS7, MRPS2, MRPL11, MRPS16, MRPS18C, MRPS23, MRPS18B, MRPL42 [PDB; PDB:7og4, PDB:6zsc, PDB:6zsd, PDB:6zm6, PDB:6zsa, PDB:6zse, PDB:6zsb, PDB:6zsg]

Subunit: MRPL58